Organism: Nannizzia gypsea (strain ATCC MYA-4604 / CBS 118893) (Arthroderma gypseum)

Member: Bifunctional lycopene cyclase/phytoene synthase, gene MGYG_02096, UniProt E4UPP6, EC 5.5.1.19, 2.5.1.32
  all-trans-lycopene = gamma-carotene [RHEA:32219]
  gamma-carotene = all-trans-beta-carotene [RHEA:32239]
  2 (2E,6E,10E)-geranylgeranyl diphosphate => 15-cis-phytoene + 2 diphosphate [RHEA:34475]
  2 (2E,6E,10E)-geranylgeranyl diphosphate => (1R,2R,3R)-prephytoene diphosphate + diphosphate [RHEA:22296]
  (1R,2R,3R)-prephytoene diphosphate => 15-cis-phytoene + diphosphate [RHEA:34479]
  Location: Membrane; Multi-pass membrane protein

Pathway: beta-carotene biosynthesis (carotenoid biosynthesis) in Nannizzia gypsea (strain ATCC MYA-4604 / CBS 118893) (Arthroderma gypseum).
